Organism: Homo sapiens
EC: 7.1.1.2
Location: Mitochondrion inner membrane; Multi-pass membrane protein
General function: Involved in NADH dehydrogenase (ubiquinone) activity
Specific function: Core subunit of the mitochondrial membrane respiratory chain NADH dehydrogenase (Complex I) that is believed to belong to the minimal assembly required for catalysis. Complex I functions in the transfer of electrons from NADH to the respiratory chain. The immediate electron acceptor for the enzyme is believed to be ubiquinone (By similarity).
Domains: NADH5_C (PF06455), Oxidored_q1 (PF00361), Oxidored_q1_N (PF00662)

Reactions
QH2 + Acceptor = Ubiquinone-2 + Reduced acceptor (experimental data; R02166)

Associated metabolites
NAD; NADH; Ubiquinone-1; Ubiquinol 8; Coenzyme Q10; QH(2); QH2; Ubiquinone-2

Pathways
Oxidative phosphorylation (map00190); Parkinson disease (map05012)

Gene Ontology
Biological process: mitochondrial electron transport, NADH to ubiquinone; response to organic nitrogen; response to hypoxia; response to hydrogen peroxide; small molecule metabolic process
Cellular component: mitochondrial respiratory chain complex I; integral to membrane
Function: catalytic activity; nadh dehydrogenase (ubiquinone) activity; nadh dehydrogenase (quinone) activity; oxidoreductase activity; nadh dehydrogenase activity; oxidoreductase activity, acting on nadh or nadph
Molecular function: NADH dehydrogenase (ubiquinone) activity
Process: oxidation reduction; cellular metabolic process; metabolic process; generation of precursor metabolites and energy; electron transport chain; respiratory electron transport chain; atp synthesis coupled electron transport

References
PMID 12611891, PMID 7219534, PMID 7530363, PMID 12949126, PMID 11130070, PMID 12840039, PMID 14760490, PMID 3921850, PMID 1900003, PMID 1757091, PMID 11553319, PMID 6284948, PMID 1732158, PMID 8213825, PMID 9299505, PMID 9461455, PMID 11938446, PMID 12509858, PMID 12796552, PMID 16240359, PMID 15767514, PMID 17400793

Protein: NADH-ubiquinone oxidoreductase chain 5 (gene MT-ND5, UniProt P03915, HMDBP00139); also called NADH dehydrogenase subunit 5